# Familial focal epilepsy with variable foci
KEGG disease H02214
Category: Nervous system disease

Familial focal epilepsy with variable foci (FFEVF) is an autosomal dominant form of epilepsy characterized by focal seizures arising from different cortical regions, including the temporal, frontal, parietal, and occipital lobes. Recently, it has been identified that mutations in the mTOR pathway regulators, DEPDC5, NPRL2 and NPRL3 cause this disease.

[Genes]
* (FFEVF1) DEPDC5 (DEP domain containing 5, GATOR1 subcomplex subunit)
* (FFEVF2) NPRL2 (NPR2 like, GATOR1 complex subunit)
* (FFEVF3) NPRL3 (NPR3 like, GATOR1 complex subunit)
* (FFEVF4) SCN3A (sodium voltage-gated channel alpha subunit 3)

[Pathways]
* mTOR signaling pathway (hsa04150)

[Networks]
* mTOR signaling (nt06522)

[Classification]
* Human diseases in ICD-11 classification > 08 Diseases of the nervous system > Epilepsy or seizures > 8A61  Genetic or presumed genetic syndromes primarily expressed as epilepsy
* Pathway-based classification of diseases > Signal transduction > nt06522  mTOR signaling

[Cross-references]
* ICD-11: 8A61.4Y
* MeSH: D004828
* OMIM: 604364 617116 617118 617935

[References]
* Klein KM et al. Familial focal epilepsy with variable foci mapped to chromosome 22q12: expansion of the phenotypic spectrum. Epilepsia 53:e151-5 (2012) doi:10.1111/j.1528-1167.2012.03585.x
* Baulac S et al. Familial focal epilepsy with focal cortical dysplasia due to DEPDC5 mutations. Ann Neurol 77:675-83 (2015) PMID:25623524 [DEPDC5]
* Ricos MG et al. Mutations in the mammalian target of rapamycin pathway regulators NPRL2 and NPRL3 cause focal epilepsy. Ann Neurol 79:120-31 (2016) PMID:26505888 [NPRL2 NPRL3]
* Vanoye CG et al. Novel SCN3A variants associated with focal epilepsy in children. Neurobiol Dis 62:313-22 (2014) PMID:24157691 [SCN3A]
